Reaction: ATP + N2-Acetyl-L-aminoadipate <-> ADP + N2-Acetyl-L-aminoadipyl-delta-phosphate (SABIO-RK)